fatty acid β-oxidation III (unsaturated, odd number)

Organism: Arabidopsis thaliana
Source: AraCyc PMN 17

Steps:
1. a (3Z)-alk-3-enoyl-CoA <=> a trans-2-enoyl-CoA (EC 5.3.3.8; ENOYL-COA-DELTA-ISOM-RXN)
   enzyme: Peroxisomal fatty acid beta-oxidation multifunctional protein MFP2, encoded by AT3G06860
   enzyme: Enoyl-CoA delta isomerase 1, peroxisomal, encoded by AT1G65520; evidence: PMID 18657232. Note: There are three genes in the Arabidopsis genome encoding delta3-delta2-enoyl-CoA isomerase. Functional complementation experiment of a yeast mutant indicated all three genes are functional. In vitro enzyme assay also confirmed activity of ECI2 and ECI3. However, unlike ECI1 and ECI2 which are located in the peroxisome, ECI3 is located in the cytosol, not a location where fatty acid degradation occurs. It was speculated that ECI3 may still function in the cis/trans isomerization of similar double bonds of cytosolic metabolites.
   enzyme: Delta(3)-Delta(2)-enoyl-CoA isomerase, encoded by AIM1 (AT4G29010)
   enzyme: Enoyl-CoA delta isomerase 3, encoded by AT4G14440; evidence: PMID 18657232. Note: There are three genes in the Arabidopsis genome encoding delta3-delta2-enoyl-CoA isomerase. Functional complementation experiment of a yeast mutant indicated all three genes are functional. In vitro enzyme assay also confirmed activity of ECI2 and ECI3. However, unlike ECI1 and ECI2 which are located in the peroxisome, ECI3 is located in the cytosol, not a location where fatty acid degradation occurs. It was speculated that ECI3 may still function in the cis/trans isomerization of similar double bonds of cytosolic metabolites.
   enzyme: Enoyl-CoA delta isomerase 2, peroxisomal, encoded by IBR10 (AT4G14430); evidence: PMID 18657232, 17951448, 18725356. Note: ECI2 along with two other genes (ECI1, ECI3) in the Arabidopsis genome encode delta3-delta2-enoyl-CoA isomerases [PMID 18657232]. Functional complementation experiments using a yeast mutant indicate that all three genes are functional. In vitro enzyme assays confirm the activity of ECI2 and ECI3. ECI1 and ECI2 are located in the peroxisome [PMID 17951448]. The gene encoding this enzyme was also identified in a screen for indole-3-butyric acid (IBA)-resistant mutants [PMID 18725356] and called IBR3. This enzyme is predicted to catalyze a step in a β-oxidation-like conversion of the IBA storage compound to the biologically active auxin, indole-3-acetic acid (IAA) [PMID 18725356].

Genes (5): MFP2, ECI1, AIM1, HCD1, IBR10

Identifier: PWY-5137
Pathway class: Fatty Acid Degradation
References: PMID 11755682, 2013292

Summary:
Supporting evidence for this pathway in Arabidopsis thaliana col: This pathway is on the list of Common Viridiplantae Pathways (CVP) generated for the COMET project, which includes pathways that are thought to be present in all or most Viridiplantae species including algae. All UPP pathways are automatically imported into databases regardless of Pathologic predictions. Summary from MetaCyc: When fatty acids that contain a cis-double bond on odd-numbered carbons are processed by short-chain acyl-CoA oxidase (see fatty acid β-oxidation II (plant peroxisome)), they are converted to a (3Z)-alk-3-enoyl-CoA. These compounds must be converted to a trans-2-enoyl-CoA before they can be processed further [PMID 11755682]. Monofunctional proteins having such activity have been described from many organisms, including mammals, plants and bacteria. In plants, this activity is also a part of of the multifunction protein (MFP) (see multifunctional protein MFP I, multifunctional protein MFP II, multifunctional protein MFP III).
